Pathway: UMP biosynthesis via salvage pathway
Organism: Borrelia recurrentis (strain A1)

Class: Pyrimidine metabolism

Sub-pathway: UMP from uridine
Step 1 of 1: Uridine kinase, gene udk (BRE_20), UniProt B5RQJ8, EC 2.7.1.48
  uridine + ATP = UMP + ADP + H(+) [RHEA:16825]
  cytidine + ATP = CMP + ADP + H(+) [RHEA:24674]
  Location: Cytoplasm
  Evidence for the pathway: by sequence model
